Gene cluster studied by experiment.
Organism: Bacteroides ovatus
Genome: AAXF02000049.1, 5637-24413
Loci: BACOVA_02626-BACOVA_02636
Evidence: microarray
PMID: 22205877

Genes in order:

BACOVA_02626, 1-984 (+): CAZyme, GH5_2
BACOVA_02627, 1104-4355 (+): transporter, TC 1.B.14.6.1
BACOVA_02628, 4365-6131 (+): SusD family protein
BACOVA_02629, 6161-7333 (+): hypothetical protein
BACOVA_02630, 7393-8478 (+): CAZyme, GH5_5
BACOVA_02631, 8545-11067 (+): CAZyme, GH2
BACOVA_02632, 11078-12118 (+): CAZyme, GH5_5
BACOVA_02633, 12159-13484 (+): CAZyme, GH140
BACOVA_02634, 13511-14680 (+): CAZyme, GH130_1
BACOVA_02635, 14691-16085 (+): transporter, TC 2.A.2.3.6
BACOVA_02636, 16030-18777 (+): CAZyme, CBM67 + GH78

The entry described above is pectin degradation locus of Bacteroides ovatus (PUL0419).